yulB regulon
Bacillus subtilis subsp. subtilis str. 168, Abasy Atlas

Regulator gene: BSU31210, transcriptional regulator of the rhamnose operon (RhaR / l-rhamnulose-1-phosphate)

Repressed targets (5):
- rhaM (BSU31190), L-rhamnose mutarotase: weak evidence
- rhaA (BSU31180), L-rhamnose isomerase: weak evidence
- yulB (BSU31210), DeoR family transcriptional regulator: weak evidence
- yuxG (BSU31220), oxidoreductase: weak evidence
- rhaB (BSU31200), rhamnulokinase: weak evidence
